One subsystem of MacDonald2011_GeneticMetabolicDeterminants_BuchnereAphidicola (BioModels MODEL1012300000), a genome-scale metabolic model of Buchnera aphidicola: 8 reactions.

1. D-glucose transport via PEP:Pyr PTS (periplasm)
   glc-D [_p_] + pep [_c_] => g6p [_c_] + pyr [_c_]

2. ATP synthase (four protons for one ATP) (periplasm), EC 3.6.3.14
   adp [_c_] + 4 h [_p_] + pi [_c_] <=> atp [_c_] + 3 h [_c_] + h2o [_c_]

3. mannitol transport via PEP:Pyr PTS (periplasm)
   mnl [_p_] + pep [_c_] => mnl1p [_c_] + pyr [_c_]

4. phosphate reversible transport via symport (periplasm)
   h [_p_] + pi [_p_] <=> h [_c_] + pi [_c_]

5. murein polymerizing transglycosylase
   2 uaagmda [_c_] => 2 h [_c_] + murein5p5p [_p_] + 2 udcpdp [_c_]

6. biomass reaction
   0.001 ribflv [_c_] + 5e-05 ACP [_c_] + 5e-05 udcpdp [_c_] + 5e-05 thf [_c_] + 5e-05 fmnh2 [_c_] + 0.00645 clpn_EC [_c_] + 5e-05 pnto-R [_c_] + 5e-05 gthrd [_c_] + 5e-05 thmpp [_c_] + 5e-05 sheme [_c_] + 5e-05 btn [_c_] + 5e-05 hemeO [_c_] + 0.203 gtp [_c_] + 0.126 ctp [_c_] + 0.136 utp [_c_] + 0.0276 murein5p5p [_p_] + 0.013297 dctp [_c_] + 0.332 phpyr [_c_] + 0.468 3mop [_c_] + 0.115384 his-L [_c_] + 0.571929 lys-L [_c_] + 0.239 met-L [_c_] + 0.807547 4mop [_c_] + 0.364935 arg-L [_c_] + 0.482 thr-L [_c_] + 0.069 trp-L [_c_] + 0.60909 3mob [_c_] + 0.087 cys-L [_c_] + 0.582 gly [_c_] + 0.05 spmd [_c_] + 1e-05 fad [_c_] + 0.013297 dgtp [_c_] + 0.036803 dttp [_c_] + 0.036803 datp [_c_] + 45.7318 atp [_c_] + 0.001 amp [_c_] + 0.00215 nad [_c_] + 5e-05 nadh [_c_] + 0.00013 nadp [_c_] + 0.0004 nadph [_c_] + 6e-06 coa [_c_] + 5e-05 accoa [_c_] + 3e-06 succoa [_c_] => 45.5628 pi [_c_] + 0.7302 ppi [_c_] + 0.33333 Biomass [_c_] + 45.5608 adp [_c_]

7. cytochrome oxidase bo3 (ubiquinol-8: 2.5 protons) (periplasm)
   25 h [_c_] + 5 o2 [_c_] + 10 q8h2 [_c_] => 25 h [_p_] + 10 h2o [_c_] + 10 q8 [_c_]

8. NADH dehydrogenase (ubiquinone-8 & 3.5 protons) (periplasm)
   45 h [_c_] + 10 nadh [_c_] + 10 q8 [_c_] => 35 h [_p_] + 10 nad [_c_] + 10 q8h2 [_c_]

Subsystem: Transport reactions